OptFlux repository model iSR432: Cell Envelope Biosynthesis
Organism: an organism that the file does not name
4 reactions.

1. UDP-N-acetylmuramoyl-L-alanyl-D-glutamyl-meso-2,6-diaminopimelatesynthetase (UAAGDS), EC 6.3.2.13
   Meso-2,6-Diaminoheptanedioate + ATP C10H12N5O13P3 + UDP-N-acetylmuramoyl-L-alanyl-D-glutamate → ADP C10H12N5O10P2 + H+ + Phosphate + UDP-N-acetylmuramoyl-L-alanyl-D-gamma-glutamyl-meso-2,6-diaminopimelate  (cytosol)

2. UDP-N-acetylmuramoyl-L-alanyl-D-glutamyl-meso-2,6-diaminopimeloyl-D-alanyl-D-alaninesynthetase (UGMDDS), EC 6.3.2.10
   D-Alanyl-D-alanine + ATP C10H12N5O13P3 + UDP-N-acetylmuramoyl-L-alanyl-D-gamma-glutamyl-meso-2,6-diaminopimelate → ADP C10H12N5O10P2 + H+ + Phosphate + UDP-N-acetylmuramoyl-L-alanyl-D-glutamyl-meso-2,6-diaminopimeloyl-D-alanyl-D-alanine  (cytosol)

3. phospho-N-acetylmuramoyl-pentapeptide-transferase(meso-2,6-diaminopimelate) (PAPPT3), EC 2.7.8.13
   Undecaprenyl phosphate + UDP-N-acetylmuramoyl-L-alanyl-D-glutamyl-meso-2,6-diaminopimeloyl-D-alanyl-D-alanine → Undecaprenyl-diphospho-N-acetylmuramoyl-L-alanyl-D-glutamyl-meso-2,6-diaminopimeloyl-D-alanyl-D-alanine + UMP C9H11N2O9P  (cytosol)

4. undecaprenyl-diphosphatase (UDCPDP), EC 3.6.1.27
   H2O + Undecaprenyl diphosphate → H+ + Phosphate + Undecaprenyl phosphate  (cytosol)